A drug

[Properties]
  Formula: C6H12F2N2O2. HCl. H2O
  Exact mass: 236.0739
  Mol weight: 236.64

[Efficacy]
  Antineoplastic, Antiprotozoal, Ornithine decarboxylase inhibitor

[Diseases]
  Neuroblastoma

[Targets]
  ODC1

[Pathways of the targets]
  Arginine and proline metabolism (hsa00330)
  Glutathione metabolism (hsa00480)

This drug is Eflornithine hydrochloride (USAN).
KEGG drug D00829
Also called: Iwilfin (TN); Vaniqa (TN)

[Classification]
  Anatomical Therapeutic Chemical (ATC) classification > D DERMATOLOGICALS > D11 OTHER DERMATOLOGICAL PREPARATIONS > D11A OTHER DERMATOLOGICAL PREPARATIONS > D11AX Other dermatologicals > D11AX16 Eflornithine
  Anatomical Therapeutic Chemical (ATC) classification > L ANTINEOPLASTIC AND IMMUNOMODULATING AGENTS > L01 ANTINEOPLASTIC AGENTS > L01X OTHER ANTINEOPLASTIC AGENTS > L01XX Other antineoplastic agents > L01XX79 Eflornithine
  Anatomical Therapeutic Chemical (ATC) classification > P ANTIPARASITIC PRODUCTS, INSECTICIDES AND REPELLENTS > P01 ANTIPROTOZOALS > P01C AGENTS AGAINST LEISHMANIASIS AND TRYPANOSOMIASIS > P01CX Other agents against leishmaniasis and trypanosomiasis > P01CX03 Eflornithine
  USP drug classification > Dermatological Agents > Dermatological Agents, Other > Dermatological Agents, Miscellaneous > Eflornithine
  Target-based classification of drugs > Enzymes > Lyases (EC4) > Carboxy-lyases > ODC1
  Antimicrobials > Antiparasitics > Agents against Leishmaniasis and Trypanosomiasis > Others
  New drug approvals in Europe [br08329.html] > European public assessment reports (EPAR) authorised medicine

[Comment]
  ATC code: D11AX16 L01XX79 P01CX03
  Chemical structure group: DG00440
  Product (DG00440): D00829<US>

[Cross-references]
  CAS: 96020-91-6
  PubChem: 7847894
  LigandBox: D00829
  NIKKAJI: J2.208.704E
